Curated chemical-gene interactions, Comparative Toxicogenomics Database
Organism: Gallus gallus

Effects on cell and tissue processes:
- the compound results in decreased angiogenesis, in Chick Embryo, Chorioallantoic Membrane (PMID 25250884)

Compound: platycodin D (MeSH C108953)
